MNXR194530: reaction in the MetaNetX namespace

Reaction: NADH (MNXM10) + H(+) (MNXM1) + 2 a quinone (MNXM740099) = 2 a 1,4-benzosemiquinone (MNXM730657) + NAD(+) (MNXM8)
Mass and charge balanced.
Compounds:
- NADH (MNXM10; chebi:57945), C21H27N7O14P2, charge -2, SMILES NC(=O)C1=CN([C@@H]2O[C@H](COP(=O)([O-])OP(=O)([O-])OC[C@H]3O[C@@H](N4C=NC5=C4N=CN=C5N)[C@H](O)[C@@H]3O)[C@@H](O)[C@H]2O)C=CC1
- H(+) (MNXM1; mnx:PROTON), H, charge 1, SMILES [H+]
- a quinone (MNXM740099; chebi:132124), C6O2*4, charge 0, SMILES [*]C1=C([*])C(=O)C([*])=C([*])C1=O
- a 1,4-benzosemiquinone (MNXM730657; chebi:134225), C6HO2*4, charge 0, SMILES [*]C1=C([*])C(O)=C([*])C([*])=C1[O]
- NAD(+) (MNXM8; chebi:57540), C21H26N7O14P2, charge -1, SMILES NC(=O)C1=CC=C[N+]([C@@H]2O[C@H](COP(=O)([O-])OP(=O)([O-])OC[C@H]3O[C@@H](N4C=NC5=C4N=CN=C5N)[C@H](O)[C@@H]3O)[C@@H](O)[C@H]2O)=C1

The same reaction in each source database:
- Rhea 65952: 2 a quinone + NADH + H(+) = 2 a 1,4-benzosemiquinone + NAD(+)
